L-methionine biosynthesis via salvage pathway in Syntrophobacter fumaroxidans (strain DSM 10017 / MPOB)

Class: Amino-acid biosynthesis

Sub-pathway: L-methionine from S-methyl-5-thio-alpha-D-ribose 1-phosphate
Step 1 of 6: Methylthioribose-1-phosphate isomerase, gene mtnA (Sfum_1706), UniProt A0LIZ1, EC 5.3.1.23
  5-(methylsulfanyl)-alpha-D-ribose 1-phosphate = 5-(methylsulfanyl)-D-ribulose 1-phosphate [RHEA:19989]
  Function: Catalyzes the interconversion of methylthioribose-1-phosphate (MTR-1-P) into methylthioribulose-1-phosphate (MTRu-1-P).
  Evidence for the pathway: by sequence model
